Reaction: (2E)-2-hydroxypenta-2,4-dienoate (MNXM1107795) = 2-oxopent-4-enoate (MNXM1364411)
Mass and charge balanced.
Compounds:
- (2E)-2-hydroxypenta-2,4-dienoate (MNXM1107795; chebi:60886), C5H5O3, charge -1, SMILES C=C/C=C(/O)C(=O)[O-]
- 2-oxopent-4-enoate (MNXM1364411; chebi:11641), C5H5O3, charge -1, SMILES C=CCC(=O)C(=O)[O-]

The same reaction in each source database:
- MetaCyc: (2E)-2-hydroxypenta-2,4-dienoate <=> 2-oxopent-4-enoate
- Rhea: (2E)-2-hydroxypenta-2,4-dienoate = 2-oxopent-4-enoate
- SABIO-RK: 2-Hydroxy-2,4-pentadienoate = 2-Oxo-4-pentenoate
- SABIO-RK: (2E)-2-Hydroxypenta-2,4-dienoic acid = 2-Oxo-4-pentenoate

Names: 2-hydroxymuconate tautomerase
EC numbers: 5.3.2; 5.3.2.6 (2-hydroxymuconate tautomerase)
Source identifiers: MetaCyc RXN-19492, Rhea 31295, SABIO-RK 13517, SABIO-RK 14758
MetaNetX MNXR198672
